Methylglyoxal degradation in Edwardsiella ictaluri (strain 93-146)

Class: Secondary metabolite metabolism

Sub-pathway: (R)-lactate from methylglyoxal
Step 2 of 2: Hydroxyacylglutathione hydrolase, gene gloB (NT01EI_3196), UniProt C5BEP2, EC 3.1.2.6
  an S-(2-hydroxyacyl)glutathione + H2O = a 2-hydroxy carboxylate + glutathione + H(+) [RHEA:21864]
  Cofactors: Zn(2+)
  Evidence for the pathway: by sequence model
